Main O2-sensing pathways described in plants (identified in Arabidopsis and hypothesized to be present in M
Exploring Legume-Rhizobia Symbiotic Models for Waterlogging Tolerance. Chiara Pucciariello, et al. Front Plant Sci. 2019;10:578. PMC6530402, F1

The main O2-sensing pathways described in plants (identified in Arabidopsis and hypothesized to be present in M. truncatula) and S. meliloti N2-fixing bacteria. (A) In Arabidopsis, the Cys branch of the N-end rule pathway for protein degradation allows the O2-dependent regulation of gene expression (). ERF-VIIs are a class of transcription factors characterized by a conserved N-termini (N-degron) in which Cys2 determines the protein’s fate in response to O2 level inside the cell. In aerobic conditions (left), ERF-VIIs are unable to activate the transcription of anaerobic genes. In these conditions, Met Aminopeptidase (MetAP) removes the N-terminal Met, and PCOs oxidize the resulting exposed Cys (C∗) (; ). After arginylation by Arginyl Transferases (ATE1-2), an Ubiquitin Ligase (PRT6) identifies the proteins as a degradation substrate for the 26S proteasome. Under O2 deficient conditions (right), the efficiency of ERF-VIIs oxidation is dampened, allowing the stabilization and translocation into the nucleus to finally induce a set of anaerobic genes (), with Arabidopsis RAP2.2 and RAP2.12 playing a major role in comparison to the other ERF-VIIs (). This also happens through fine regulation controlled by the Hypoxia Response Attenuator (HRA1), which antagonizes RAP2.12 through a feedback mechanism that enables a flexible response to different levels of O2 availability (, ). The cis-regulatory element Hypoxia Responsive Promoter Element (HRPE) has been identified as being enriched in some hypoxia-responsive genes (). (B) FixL-FixJ two-component regulatory system in S. meliloti symbiotic bacteria regulates the expression of nif and fix gene clusters in an O2-dependent way. In free-living bacteria (left), FixL is inhibited by the binding of O2 to the heme moiety inside the PAS domain. By establishing symbiosis with the plant, nodule formation gives rise to a microoxic environment surrounding the microbial cells (right). In turn, FixL is activated by auto-phosphorylation and transfers the phosphoryl group to the FixJ transcriptional activator, thus regulating nif and fix genes expression.
